Overview of the ergosterol biosynthetic pathway in S
High-Level Production of Beta-Carotene in Saccharomyces cerevisiae by Successive Transformation with Carotenogenic Genes from Xanthophyllomyces dendrorhous . René Verwaal, et al. Appl Environ Microbiol. 2007 Jul;73(13):4342-4350. PMC1932764, F1

Overview of the ergosterol biosynthetic pathway in S. cerevisiae and the carotenogenic pathway in X. dendrorhous. The carotenogenic pathway in X. dendrorhous consists of GGPP synthase encoded by crtE, the bifunctional enzyme phytoene synthase and lycopene cyclase encoded by crtYB, and phytoene desaturase encoded by crtI. S. cerevisiae contains a GGPP synthase, encoded by BTS1, which is able to convert FPP into GGPP. HMG1 encodes HMG-CoA reductase, which is the main regulatory point in the ergosterol biosynthetic pathway in many organisms. IPP, isopentenyl diphosphate; DMAP, dimethylallyl diphosphate; GPP, geranyl diphosphate.
